Scott2024 - Genome-scale metabolic model of Clostridium luticellarii (BioModels MODEL2411260001): Aminobenzoate degradation
Organism: Clostridium luticellarii
1 reaction.
The model assigns no subsystems; reactions are grouped by the KEGG pathway of their KEGG reaction, so a group may be only a fragment of its pathway.

1. 3-hydroxyacyl-CoA dehydratase (3-hydroxybutanoyl-CoA) (ECOAH1), EC 4.2.1.150, 4.2.1.17, 4.2.1.55
   (S)-3-Hydroxybutanoyl-CoA ⇌ Crotonoyl-CoA + H2O  (cytosol)